Pathway: glycerophospholipid metabolism
Organism: Shewanella loihica (strain ATCC BAA-1088 / PV-4)

Class: Membrane lipid metabolism

Member: Glycerol-3-phosphate dehydrogenase [NAD(P)+], gene gpsA (Shew_3803), UniProt A3QJM1, EC 1.1.1.94
  dihydroxyacetone phosphate + NADH + H(+) => sn-glycerol 3-phosphate + NAD(+) [RHEA:11092]
  dihydroxyacetone phosphate + NADPH + H(+) => sn-glycerol 3-phosphate + NADP(+) [RHEA:11096]
  Location: Cytoplasm
  Function: Catalyzes the reduction of the glycolytic intermediate dihydroxyacetone phosphate (DHAP) to sn-glycerol 3-phosphate (G3P), the key precursor for phospholipid synthesis.
  Evidence for the pathway: by sequence model
